Selenocysteinyl-tRNA(Sec) biosynthesis in Clostridium acetobutylicum (strain ATCC 824 / DSM 792 / JCM 1419 / IAM 19013 / LMG 5710 / NBRC 13948 / NRRL B-527 / VKM B-1787 / 2291 / W)

Class: Aminoacyl-tRNA biosynthesis

Sub-pathway: L-seryl-tRNA(Sec) from L-serine and tRNA(Sec)
Step 1 of 1: Serine--tRNA ligase 1, gene serS1 (CA_C0021), UniProt Q97N17, EC 6.1.1.11
  tRNA(Ser) + L-serine + ATP = L-seryl-tRNA(Ser) + AMP + diphosphate + H(+) [RHEA:12292]
  tRNA(Sec) + L-serine + ATP = L-seryl-tRNA(Sec) + AMP + diphosphate + H(+) [RHEA:42580]
  Location: Cytoplasm
  Function: Catalyzes the attachment of serine to tRNA(Ser). Is also able to aminoacylate tRNA(Sec) with serine, to form the misacylated tRNA L-seryl-tRNA(Sec), which will be further converted into selenocysteinyl-tRNA(Sec).
  Evidence for the pathway: by sequence model
Step 1 of 1: Serine--tRNA ligase 2, gene serS2 (CA_C0017), UniProt Q97N21, EC 6.1.1.11
  tRNA(Ser) + L-serine + ATP = L-seryl-tRNA(Ser) + AMP + diphosphate + H(+) [RHEA:12292]
  tRNA(Sec) + L-serine + ATP = L-seryl-tRNA(Sec) + AMP + diphosphate + H(+) [RHEA:42580]
  Location: Cytoplasm
  Evidence for the pathway: by sequence model
